Organism: Homo sapiens

Regulation collected from pathway and interaction resources:
AR (Androgen receptor) regulates transcription of [this gene product] [HTRIdb; PMID 20610535]
POU5F1 (POU domain, class 5, transcription factor 1) represses transcription of [this gene product] [NTNU.Curated, SIGNOR, TRRUST, DoRothEA confidence D; PMID 17068183]

Intercellular roles and location: intracellular

Target: TBX18
Identifier: O95935
Protein name: T-box transcription factor TBX18